Phosphatidylethanolamine biosynthesis in Rickettsia prowazekii (strain Madrid E)

Class: Phospholipid metabolism

Sub-pathway: phosphatidylethanolamine from CDP-diacylglycerol
Step 2 of 2: Phosphatidylserine decarboxylase proenzyme, gene psd (RP241), UniProt Q9ZDT4, EC 4.1.1.65
  a 1,2-diacyl-sn-glycero-3-phospho-L-serine + H(+) = a 1,2-diacyl-sn-glycero-3-phosphoethanolamine + CO2 [RHEA:20828]
  Cofactors: pyruvate
  Location: Cell membrane; Peripheral membrane protein
  Function: Catalyzes the formation of phosphatidylethanolamine (PtdEtn) from phosphatidylserine (PtdSer).
  Evidence for the pathway: by sequence model
